MNXR103905: RE3437

Reaction: H(+) + 10,11-dihydro-20-trihydroxy-leukotriene B4 = 20-COOH-10,11-dihydro-LTB4 + H2O
Mass and charge balanced.
Compounds:
- H(+) (MNXM1; mnx:PROTON), H, charge 1, SMILES [H+]
- 10,11-dihydro-20-trihydroxy-leukotriene B4 (MNXM734225; biggM:CE5946), C20H33O7, charge -1, SMILES O=C([O-])CCC[C@@H](O)/C=C\C=C\CC[C@@H](O)C/C=C\CCCCC(O)(O)O
- 20-COOH-10,11-dihydro-LTB4 (MNXM35482; chebi:175747), C20H32O6, charge 0, SMILES O=C(O)CCCC/C=C\C[C@H](O)CC/C=C/C=C\[C@H](O)CCCC(=O)O
- H2O (WATER; mnx:WATER), H2O, charge 0, SMILES [H]O[H]

The same reaction in each source database:
- BiGG RE3437C (RE3437): H+ + H2O H2O + 20-COOH-10,11-dihydro-LTB4 = 10,11-dihydro-20-trihydroxy-leukotriene B4
- VMH RE3437C: 10,11-dihydro-20-trihydroxy-leukotriene B4 => Water + h + 20-COOH-10,11-dihydro-LTB4
